Pathway figure: NF2 loss unleashes a metabolic pyrimidine addiction that can be pharmacologically exploited
Paper: Pyrimidine addiction: an Achilles’ heel of NF2-altered mesothelioma. Jianlong Jia, et al. EMBO Mol Med. 2025 Sep;17(9). PMC12423294, F1
Candidate Homo sapiens genes, from OCR of the figure and alias matching: NF2, DHODH, CAD

Caption: NF2 deficiency eliminates LATS-mediated phosphorylation of YAP, allowing dephosphorylated YAP to enter the nucleus and co-activate CAD and DHODH transcription. Together, these enzymes accelerate de novo pyrimidine synthesis, enlarge the cellular UMP pool, and thereby fuel rapid proliferation while resisting apoptosis. The pathway’s bottleneck, DHODH, can be selectively blocked by inhibitors such as Brequinar, revealing a precision-metabolic vulnerability in NF2-deficient mesothelioma. Figure partly generated using Biovisart (https://biovisart.com.cn)
